Organism: Lactobacillus plantarum WCFS1
Source: RegPrecise 3
Regulator type: RNA regulatory element
Size: 16 genes in 7 operons
Method: comparative genomics reconstruction; positions are relative to the first gene's start codon

Regulated operons:
- metE-metF. Element: TGTAAACGTCCTGAA... at -303 (score 94.3). Genes: metE (lp_1375): 5-methyltetrahydropteroyltriglutamate--homocysteine methyltransferase (EC 2.1.1.14); metF (lp_1374): 5,10-methylenetetrahydrofolate reductase (EC 1.5.1.20).
- metN-metP-metQ. Element: AGTTATCATTTTGAA... at -303 (score 75.4). Genes: metN (lp_2352): Methionine ABC transporter ATP-binding protein; metP (lp_2351): Methionine ABC transporter permease protein; metQ (lp_2350): Methionine ABC transporter substrate-binding protein.
- metA-metY-hom. Element: GATTAAGACGTTGAA... at -315 (score 70.6). Genes: metA (lp_2537): Homoserine O-succinyltransferase (EC 2.3.1.46); metY (lp_2536): O-acetylhomoserine sulfhydrylase (EC 2.5.1.49) / O-succinylhomoserine sulfhydrylase (EC 2.5.1.48); hom (lp_2535): Homoserine dehydrogenase (EC 1.1.1.3).
- metI. Element: AAATAACATGTTGAT... at -319 (score 68.8). Genes: metI (lp_2634): Cystathionine gamma-synthase (EC 2.5.1.48).
- metE2. Element: AAAGAACGATTAAAA... at -335 (score 77.7). Genes: metE2 (lp_3283): Methionine synthase II, vitamin-B12 independent (EC 2.1.1.14).
- metN-metP-metQ. Element: AATAAATACGTCTAA... at -318 (score 72.7). Genes: metN (lp_1744): Methionine ABC transporter ATP-binding protein; metP (lp_1745): Methionine ABC transporter permease protein; metQ (lp_1746): Methionine ABC transporter substrate-binding protein.
- mtsA-mtsB-mtsC. Element: AGAAAAAGCTGTGAC... at -315 (score 63.6). Genes: mtsA (lp_0150): Substrate-specific component MtsA of methionine-regulated ECF transporter; mtsB (lp_0149): Duplicated ATPase component MtsB of energizing module of methionine-regulated ECF transporter; mtsC (lp_0148): Transmembrane component MtsC of energizing module of methionine-regulated ECF transporter.

Regulon: T-box(Met) regulon
Biological process: Amino acid metabolism
Effector: Met-tRNA
Regulator family: RF00230
Regulog: T-box(Met) - Lactobacillaceae
